Reaction: pyridoxamine:2-oxoglutarate aminotransferase
KEGG reaction R05839

Equation
Pyridoxamine + 2-Oxoglutarate <=> Pyridoxal + D-Glutamate

Compounds
  2-Oxoglutarate (C00026, C5H6O5)
  D-Glutamate (C00217, C5H9NO4)
  Pyridoxal (C00250, C8H9NO3)
  Pyridoxamine (C00534, C8H12N2O2)

Substrate-product pairs
  2-Oxoglutarate / D-Glutamate (RC00006)
  Pyridoxal / Pyridoxamine (RC00048)

Pathways
  Vitamin B6 metabolism (map00750)
  Microbial metabolism in diverse environments (map01120)

Enzymes
  pyridoxamine-phosphate transaminase (EC 2.6.1.54)
